Increased, secretion of proinflammatory mediators leads to Activation, Dendritic Cells
Key event relationship 2651, AOP-Wiki
Upstream event: Increased, secretion of proinflammatory mediators
Downstream event: Activation, Dendritic Cells

Taxa (evidence): human (high)
Life stages: All life stages (high)
Sex: Unspecific (high)

Part of:
- Covalent Binding, Protein, leading to Increase, Allergic Respiratory Hypersensitivity Response (AOP 39)

Description:
The presence of cellular danger signals at the local exposure site leads to the induction and amplification of immune responses in dendritic cells.

Biological plausibility:
DCs express receptors for, and respond to, constitutive and inflammatory chemokines and other chemoattractants, such as platelet-activating factor and formyl peptides. Much investigation has gone into assessing the specific mechanistic events involved in skin sensitizer-caused DC migration. Ex vivo studies with intact human skin, epidermal sheets, and MUTZ-3-derived Langerhans cells (LC) show that fibroblasts mediate migration of cytokine-matured LC via chemokines, including CXCL12, CXCR4, and dermis-derived CCL2 and CCL5. (Ouwehand, et al., 2011)

Empirical evidence:
(Silva et al., 2014) found that Hexamethylene diisocyanate increased ROS by inhibiting superoxide dismutase (SOD1) in THP-1 (human monocytic) cells. Increased ROS also led to extracellular signal-related kinase (ERK) signaling pathway phosphorylation and the transcription of cytoprotective and maturation pathways (HMOX1 and CD83). (Silva et al., 2014) also found that coincubation with the antioxidant N-acetyl cysteine and SOD decreased ERK phosphorylation in hexamethylene diisocyanate-treated THP-1 cells.

Taxonomic applicability:
Dendritic cell activation is not limited to a specific sex or age.

References:
OUWEHAND K, SPIEKSTRA SW, WAAJIMAN T, SCHEPER RJ, DE GRUJIL TD, GIBBS S. 2011. Technical advance: Langerhans cells derived from a human cell line in a full-thickness skin equivalent undergo allergen-induced maturation and migration. J Leukoc Biol. 290(5):1027-33.
SILVA, A., NUNES, C., MARTINS, J., DINIS, T. C., LOPES, C., NEVES, B. & CRUZ, T. 2014. Respiratory sensitizer hexamethylene diisocyanate inhibits SOD 1 and induces ERK-dependent detoxifying and maturation pathways in dendritic-like cells. Free Radic Biol Med, 72, 238-46.